tryptophan 7-halogenase
Rhea reaction RHEA:26494

Enzyme classification: EC 1.14.19.9, tryptophan 7-halogenase
Equation: L-tryptophan + FADH2 + chloride + O2 = 7-chloro-L-tryptophan + FAD + 2 H2O
Participants:
- L-tryptophan [L-tryptophan zwitterion]: CHEBI:57912; formula C11H12N2O2, charge 0; SMILES [NH3+][C@@H](Cc1c[nH]c2ccccc12)C(=O)[O-]
- FADH2 [FADH2(2−)]: CHEBI:58307; formula C27H33N9O15P2, charge -2; SMILES Cc1cc2c(cc1C)N(C[C@H](O)[C@H](O)[C@H](O)COP(=O)([O-])OP(=O)([O-])OC[C@H]1O[C@@H](n3cnc4c(N)ncnc43)[C@H](O)[C@@H]1O)c1[nH]c(=O)[nH]c(=O)c1N2
- chloride: CHEBI:17996; formula Cl, charge -1; SMILES [Cl-]
- O2 [dioxygen]: CHEBI:15379; formula O2, charge 0; SMILES O=O
- 7-chloro-L-tryptophan [7-chloro-L-tryptophan zwitterion]: CHEBI:58713; formula C11H11ClN2O2, charge 0; SMILES [NH3+][C@@H](Cc1c[nH]c2c(Cl)cccc12)C(=O)[O-]
- FAD [FAD(3−)]: CHEBI:57692; formula C27H30N9O15P2, charge -3; SMILES Cc1cc2nc3c(=O)[n-]c(=O)nc-3n(C[C@H](O)[C@H](O)[C@H](O)COP(=O)([O-])OP(=O)([O-])OC[C@H]3O[C@@H](n4cnc5c(N)ncnc54)[C@H](O)[C@@H]3O)c2cc1C
- 2 x H2O [water]: CHEBI:15377; formula H2O, charge 0; SMILES O
Reaction SMILES (left to right): [NH3+][C@@H](CC1=CNC2=C1C=CC=C2)C(=O)[O-].CC1=CC2=C(C=C1C)N(C[C@H](O)[C@H](O)[C@H](O)COP(=O)([O-])OP(=O)([O-])OC[C@H]1O[C@@H](N3C=NC4=C3N=CN=C4N)[C@H](O)[C@@H]1O)C1=C(N2)C(=O)NC(=O)N1.[Cl-].O=O>>[NH3+][C@@H](CC1=CNC2=C1C=CC=C2Cl)C(=O)[O-].CC1=CC2=C(C=C1C)N(C[C@H](O)[C@H](O)[C@H](O)COP(=O)([O-])OP(=O)([O-])OC[C@H]1O[C@@H](N3C=NC4=C3N=CN=C4N)[C@H](O)[C@@H]1O)C1=NC(=O)[N-]C(=O)C1=N2.[H]O[H].[H]O[H]
Status: approved, chemically balanced.
Cross-references: MetaCyc RXN-10842; KEGG R09570

Enzymes curated in Swiss-Prot (3 proteins, 3 organisms):
- Kutzneria sp. (strain 744): ktzQ, Tryptophan 7-halogenase KtzQ (A8CF75; physiological direction left-to-right; experimental; PMID:18828589)
- Lentzea aerocolonigenes (Lechevalieria aerocolonigenes) (Saccharothrix aerocolonigenes): rebH, Tryptophan 7-halogenase RebH (Q8KHZ8; physiological direction left-to-right; experimental; PMID:15743914, PMID:17260957)
- Pseudomonas fluorescens: prnA, Tryptophan 7-halogenase PrnA (P95480; physiological direction left-to-right; experimental; PMID:33465708, PMID:9537395)

Literature: PMID:15272170, PMID:17876823, PMID:15743914
